MONOMER-12970 (cpd27472) in ModelSEED biochemistry

Synonyms: an NS3-NS4A-NS4B-NS5A-NS5B-polyprotein

MetaCyc MONOMER-12970

Consumed in:
- MONOMER-12970 <=> MONOMER-12971 + MONOMER-12972 + MONOMER-12973 + MONOMER-12974 + MONOMER-12975 (rxn18084, EC 3.4.21.113)
- H2O + MONOMER-12970 <=> MONOMER-12971 + MONOMER-12972 + MONOMER-12973 + MONOMER-12974 + MONOMER-12975 (rxn48143, EC 3.4.21.113)